Organism: Homo sapiens

Subunits
Integrin alpha-9 (ITGA9, UniProt Q13797). Integrin alpha-9/beta-1 (ITGA9:ITGB1) is a receptor for VCAM1, cytotactin and osteopontin. It recognizes the sequence A-E-I-D-G-I-E-L in cytotactin.
Integrin beta-1 (ITGB1, UniProt P05556)
Vascular endothelial growth factor A (VEGFA, UniProt P15692). Growth factor active in angiogenesis, vasculogenesis and endothelial cell growth. Induces endothelial cell proliferation, promotes cell migration, inhibits apoptosis and induces permeabilization of blood vessels. Binds to the FLT1/VEGFR1 and KDR/VEGFR2 receptors, heparan sulfate and heparin. NRP1/Neuropilin-1 binds isoforms VEGF-165 and VEGF-145. Isoform VEGF165B binds to KDR but does not activate downstream signaling pathways, does not activate angiogenesis and inhibits tumor growth

Enzyme or complex: ITGA9-ITGB1-VEGFA complex